Intracellular signal transduction pathways that have been proposed to be involved in macrolide immunomodulation
Mechanisms of Action and Clinical Application of Macrolides as Immunomodulatory Medications. Soichiro Kanoh, et al. Clin Microbiol Rev. 2010 Jul;23(3):590-615. PMC2901655, F1

Intracellular signal transduction pathways that have been proposed to be involved in macrolide immunomodulation. There are three major pathways that are influenced by macrolides. Receptor tyrosine kinases (RTKs) are receptors for many polypeptide growth factors and cytokines. RTKs such as epidermal growth factor receptor (EGFR) stimulate MEKK, and this activates the MAPK cascade. MAPK phosphorylates and activates transcription factors inducing proinflammatory genes (). Macrolides inhibit MAPK activation, in particular, ERK1/2 activation. TLRs recognize bacterial molecules. For example, in response to LPS stimulation, TLR4 and adaptor molecules (not shown) activate the IRAK family and TAK1. TAK1 then stimulates two distinct pathways, the IKK complex and the MAPK pathway. The latter leads to the induction of AP-1, while the former activates NF-κB through the degradation of IκB proteins and the subsequent translocation of NF-κB (). G-protein-coupled receptor (GPCR)- or RTK-mediated activation of phospholipase C (PLC) produces inositol triphosphate (IP3). IP3 is a ligand for the intracellular IP3R channel of the endoplasmic reticulum's internal Ca2+ stores. Activation of PLC also leads to the production of diacylglycerol (DAG), which in turn activates protein kinase C (PKC). PKC and Ca2+/calmodulin signaling are then activated (). Macrolides inhibit intracellular Ca2+ increase. Abbreviations: AP-1, activator protein 1; CaMK, calmodulin kinase; DAG, diacylglycerol; EGFR, epidermal growth factor receptor; ER, endoplasmic reticulum; ERK, extracellular signal-regulated kinase; GFR, cytokine receptor/growth factor receptor; GPCR, G-protein-coupled receptor; IKK, IκB kinase; IP3R, inositol triphosphate receptor; IRAK, IL-1 receptor-associated kinase; MEK, MAPK/ERK kinase; PKC, protein kinase C; TAK1, transforming growth factor-activated protein kinase 1; TLR, Toll-like receptor. Blue arrows, major pathways influenced by macrolides; dashed arrows, subpathways or cross-talk pathways; red lines with “ML,” inhibition by macrolides; white bent arrow, cell response.
